A biochemical reaction

Equation
trans,trans-Farnesyl diphosphate <=> Pentalenene + Diphosphate

Compounds
  Diphosphate (C00013, H4P2O7)
  trans,trans-Farnesyl diphosphate (C00448, C15H28O7P2)
  Pentalenene (C01841, C15H24)

Substrate-product pairs
  trans,trans-Farnesyl diphosphate / Pentalenene (RC00689)

Pathways
  Sesquiterpenoid and triterpenoid biosynthesis (map00909)
  Biosynthesis of various antibiotics (map00998)
  Metabolic pathways (map01100)
  Biosynthesis of secondary metabolites (map01110)

Modules
  Pentalenolactone biosynthesis, farnesyl-PP => pentalenolactone (M00819)

Name of this reaction: 2-trans,6-trans-farnesyldiphosphate diphosphate-lyase (cyclizing, pentalenene-forming)
KEGG reaction R02305

Enzymes
  4.6.1.6 cytidylate cyclase (EC 4.2.3.7)

Orthologs
  pentalenene synthase (ptlA, K12250)

Cross-references
  RHEA: 18084
